Apoptosis signaling pathway was regulated by vancomycin in HK-2 cells
A SILAC-Based Approach Elicits the Proteomic Responses to Vancomycin-Associated Nephrotoxicity in Human Proximal Tubule Epithelial HK-2 Cells. Zhi-Ling Li, et al. Molecules. 2016 Feb;21(2):148. PMC6273696, F28

Apoptosis signaling pathway was regulated by vancomycin in HK-2 cells. HK-2 cells were treated with 50 μg/mL vancomycin for 24 h and the protein samples were subject to quantitative proteomic analysis. Red indicates an up-regulation; green indicates a down-regulation. The intensity of green and redcolors indicates the degree of down- or up-regulation. Solid arrow indicates direct interaction and dashed arrow indicates indirect interaction.

Text mining of the figure suggests these Homo sapiens genes: FAS, TNF, BID, BAX, ENDOG, MCL1, CYCS, DIABLO, HTRA2, APAF1, BIRC6, CAD, GAS2, ROCK1
